Curated chemical-gene interactions, Comparative Toxicogenomics Database (part 3 of 12)
Organism: Homo sapiens

The compound analog results in decreased activity of protein:
- CAT (PMID 28108387)

The compound affects the methylation of gene:
- CPOX (PMID 24704585)

The compound affects the localization of protein:
- CYCS (PMID 20015449)

The compound affects the methylation of enhancer:
- CYP1A1 (PMID 22213191)

The compound results in increased mutagenesis of gene:
- KRAS (PMID 20101149)

The compound analog results in increased degradation of protein:
- NFKBIA (PMID 24603126)

The compound results in decreased expression of protein modified form:
- RPS6KB1 (PMID 21742783)

Interactions in context:
- [the compound results in increased abundance of Air Pollutants] which results in decreased expression of ABCC4 mRNA (PMID 38245732)
- [the compound results in increased abundance of Air Pollutants] which results in decreased expression of ABCD3 mRNA (PMID 38245732)
- [the compound results in increased abundance of Air Pollutants] which results in decreased expression of ABCE1 mRNA (PMID 38245732)
- [the compound results in increased abundance of Air Pollutants] which results in increased expression of ABCG1 mRNA (PMID 38245732)
- Decitabine inhibits the reaction [the compound results in decreased expression of ABCG2 mRNA] (PMID 21095227)
- [the compound results in increased abundance of Air Pollutants] which results in increased expression of ABCG2 mRNA (PMID 38245732)
- [the compound results in increased abundance of Air Pollutants] which results in increased expression of ABHD11 mRNA (PMID 38245732)
- [[Coal results in increased abundance of the compound] which results in increased abundance of Air Pollutants] which results in decreased expression of ABHD17B mRNA (PMID 26468118)
- [the compound results in increased abundance of Air Pollutants] which results in decreased expression of ABRACL mRNA (PMID 38245732)
- [the compound results in increased abundance of Air Pollutants] which results in increased expression of ACAD9 mRNA (PMID 38245732)
- [the compound results in increased abundance of Air Pollutants] which results in increased expression of ACADVL mRNA (PMID 38245732)
- [the compound results in increased abundance of Air Pollutants] which results in increased expression of ACBD3-AS1 mRNA (PMID 38245732)
- [the compound results in increased abundance of Air Pollutants] which results in decreased expression of ACE2 mRNA (PMID 38245732)
- [[Coal results in increased abundance of the compound] which results in increased abundance of Air Pollutants] which results in decreased expression of ACSL3 mRNA (PMID 26468118)
- [the compound results in increased abundance of Air Pollutants] which results in increased expression of ACTN4 mRNA (PMID 38245732)
- [[Coal results in increased abundance of the compound] which results in increased abundance of Air Pollutants] which results in increased expression of ACTRT2 mRNA (PMID 26468118)
- Decitabine inhibits the reaction [the compound results in decreased expression of ACTRT3 mRNA] (PMID 21095227)
- [the compound results in increased abundance of Air Pollutants] which results in decreased expression of ACYP1 mRNA (PMID 38245732)
- [the compound results in increased abundance of Air Pollutants] which results in decreased expression of ADAM10 mRNA (PMID 38245732)
- [the compound results in increased abundance of Air Pollutants] which results in decreased expression of ADAM9 mRNA (PMID 38245732)
- [the compound results in increased abundance of Air Pollutants] which results in increased expression of ADAT3 mRNA (PMID 38245732)
- [the compound results in increased abundance of Air Pollutants] which results in increased expression of ADGB mRNA (PMID 38245732)
- [the compound results in increased abundance of Air Pollutants] which results in decreased expression of ADGRL1 mRNA (PMID 38245732)
- [the compound results in increased abundance of Air Pollutants] which results in decreased expression of ADH1C mRNA (PMID 38245732)
- [the compound results in increased abundance of Air Pollutants] which results in increased expression of ADIPOR2 mRNA (PMID 38245732)
- [the compound results in increased abundance of Air Pollutants] which results in decreased expression of ADNP2 mRNA (PMID 38245732)
- Decitabine inhibits the reaction [the compound results in decreased expression of AFF3 mRNA] (PMID 21095227)
- [the compound results in increased abundance of Air Pollutants] which results in decreased expression of AFG3L2 mRNA (PMID 38245732)
- [the compound results in increased abundance of Air Pollutants] which results in increased expression of AGBL2 mRNA (PMID 38245732)
- [the compound results in increased abundance of Air Pollutants] which results in increased expression of AGPAT2 mRNA (PMID 38245732)
- [the compound results in increased abundance of Air Pollutants] which results in increased expression of AGR3 mRNA (PMID 38245732)
- AHR protein affects the reaction [the compound results in increased expression of AHRR mRNA] (PMID 34520756)
- AHR protein affects the reaction [the compound results in increased expression of CYP1A1 mRNA] (PMID 34520756)
- AHR protein affects the reaction [the compound results in increased expression of IL1A mRNA] (PMID 34520756)
- AHR protein affects the reaction [the compound results in increased expression of IL1B mRNA] (PMID 34520756)
- the compound promotes the reaction [AHR protein binds to CCR7 gene] (PMID 34520756)
- the compound promotes the reaction [AHR protein binds to CYP1B1 gene] (PMID 34520756)
- the compound promotes the reaction [AHR protein binds to DNMT3L gene] (PMID 34520756)
- the compound promotes the reaction [AHR protein binds to IL24 gene] (PMID 34520756)
- the compound promotes the reaction [AHR protein binds to LHX4 gene] (PMID 34520756)
- the compound promotes the reaction [AHR protein binds to MEF2A gene] (PMID 34520756)
- the compound promotes the reaction [AHR protein binds to NR3C1 gene] (PMID 34520756)
- [the compound results in increased abundance of Air Pollutants] which results in decreased expression of AHR mRNA (PMID 38245732)
- the compound results in increased activity of and results in decreased expression of AHR protein (PMID 27836898)
- the compound results in increased activity of and results in increased degradation of AHR protein (PMID 28572013)
- [the compound results in increased abundance of Air Pollutants] which results in increased expression of AHSA1 mRNA (PMID 38245732)
- [the compound results in increased abundance of Air Pollutants] which results in decreased expression of AK3 mRNA (PMID 38245732)
- [the compound results in increased abundance of Air Pollutants] which results in increased expression of AK7 mRNA (PMID 38245732)
- [the compound results in increased abundance of Air Pollutants] which results in increased expression of AK8 mRNA (PMID 38245732)
- [the compound results in increased abundance of Air Pollutants] which results in increased expression of AK9 mRNA (PMID 38245732)
- [the compound results in increased abundance of Air Pollutants] which results in increased expression of AKAP14 mRNA (PMID 38245732)
- [the compound results in increased abundance of Air Pollutants] which results in decreased expression of AKR1C1 mRNA (PMID 38245732)
- [the compound results in increased abundance of Air Pollutants] which results in increased expression of AKR7A2 mRNA (PMID 38245732)
- [the compound results in increased abundance of Air Pollutants] which results in decreased expression of ALDH1A3 mRNA (PMID 38245732)
- [the compound results in increased abundance of Air Pollutants] which results in decreased expression of ALDH1A3-AS1 mRNA (PMID 38245732)
- ALDH2 gene polymorphism affects the susceptibility to the compound (PMID 25978981)
- [the compound results in increased abundance of Air Pollutants] which results in decreased expression of ALDH2 mRNA (PMID 38245732)
- [the compound results in increased abundance of Air Pollutants] which results in increased expression of ALDH3A1 mRNA (PMID 38245732)
- [the compound results in increased abundance of Air Pollutants] which results in increased expression of ALDH3B1 mRNA (PMID 38245732)
- [[Coal results in increased abundance of the compound] which results in increased abundance of Air Pollutants] which results in decreased expression of ALDH6A1 mRNA (PMID 26468118)
- [the compound results in increased abundance of Air Pollutants] which results in increased expression of ALDOA mRNA (PMID 38245732)
- [[Coal results in increased abundance of the compound] which results in increased abundance of Air Pollutants] which results in decreased expression of ALG11 mRNA (PMID 26468118)
- [the compound results in increased abundance of Air Pollutants] which results in increased expression of ALG1L1P mRNA (PMID 38245732)
- [the compound results in increased abundance of Air Pollutants] which results in increased expression of ALKBH3 mRNA (PMID 38245732)
- [the compound results in increased abundance of Air Pollutants] which results in increased expression of ALOX15 mRNA (PMID 38245732)
- Decitabine inhibits the reaction [the compound results in decreased expression of ALPP mRNA] (PMID 21095227)
- [[Coal results in increased abundance of the compound] which results in increased abundance of Air Pollutants] which results in increased expression of ANGPTL7 mRNA (PMID 26468118)
- [[Coal results in increased abundance of the compound] which results in increased abundance of Air Pollutants] which results in decreased expression of ANKIB1 mRNA (PMID 26468118)
- [the compound results in increased abundance of Air Pollutants] which results in increased expression of ANKMY1 mRNA (PMID 38245732)
- Decitabine inhibits the reaction [the compound results in decreased expression of ANKRD10 mRNA] (PMID 21095227)
- [the compound results in increased abundance of Air Pollutants] which results in decreased expression of ANKRD13B mRNA (PMID 38245732)
- [the compound results in increased abundance of Air Pollutants] which results in increased expression of ANKRD20A1 mRNA (PMID 38245732)
- Decitabine inhibits the reaction [the compound results in decreased expression of ANKRD30B mRNA] (PMID 21095227)
- [[Coal results in increased abundance of the compound] which results in increased abundance of Air Pollutants] which results in decreased expression of ANKRD36B mRNA (PMID 26468118)
- [the compound results in increased abundance of Air Pollutants] which results in increased expression of ANKRD37 mRNA (PMID 38245732)
- [the compound results in increased abundance of Air Pollutants] which results in increased expression of ANKRD44-AS1 mRNA (PMID 38245732)
- [the compound results in increased abundance of Air Pollutants] which results in increased expression of ANKRD45 mRNA (PMID 38245732)
- [the compound results in increased abundance of Air Pollutants] which results in decreased expression of ANKRD49 mRNA (PMID 38245732)
- [the compound results in increased abundance of Air Pollutants] which results in decreased expression of ANKRD52 mRNA (PMID 38245732)
- [the compound results in increased abundance of Air Pollutants] which results in increased expression of ANKRD54 mRNA (PMID 38245732)
- [the compound results in increased abundance of Air Pollutants] which results in increased expression of ANKRD66 mRNA (PMID 38245732)
- [the compound results in increased abundance of Air Pollutants] which results in increased expression of ANKUB1 mRNA (PMID 38245732)
- [the compound results in increased abundance of Air Pollutants] which results in decreased expression of ANTXR1 mRNA (PMID 38245732)
- [[Coal results in increased abundance of the compound] which results in increased abundance of Air Pollutants] which results in decreased expression of ANXA2P1 mRNA (PMID 26468118)
- [the compound results in increased abundance of Air Pollutants] which results in decreased expression of ANXA5 mRNA (PMID 38245732)
- [the compound results in increased abundance of Air Pollutants] which results in decreased expression of ANXA8 mRNA (PMID 38245732)
- [the compound results in increased abundance of Air Pollutants] which results in decreased expression of AP1AR mRNA (PMID 38245732)
- [the compound results in increased abundance of Air Pollutants] which results in increased expression of AP1G2 mRNA (PMID 38245732)
- Decitabine inhibits the reaction [the compound results in decreased expression of AP1M2 mRNA] (PMID 21095227)
- [the compound results in increased abundance of Air Pollutants] which results in decreased expression of AP3S1 mRNA (PMID 38245732)
- [the compound results in increased abundance of Air Pollutants] which results in decreased expression of APH1A mRNA (PMID 38245732)
- [[Coal results in increased abundance of the compound] which results in increased abundance of Air Pollutants] which results in decreased expression of APLF mRNA (PMID 26468118)
- [the compound results in increased abundance of Air Pollutants] which results in increased expression of APOBEC4 mRNA (PMID 38245732)
- [the compound results in increased abundance of Air Pollutants] which results in decreased expression of APOE mRNA (PMID 38245732)
- [the compound results in increased abundance of Air Pollutants] which results in increased expression of AQP3 mRNA (PMID 38245732)
- [the compound results in increased abundance of Air Pollutants] which results in decreased expression of AQP4 mRNA (PMID 38245732)
- [the compound results in increased abundance of Air Pollutants] which results in increased expression of AQP5 mRNA (PMID 38245732)
- [the compound results in increased abundance of Air Pollutants] which results in decreased expression of AREG mRNA (PMID 38245732)
- [the compound results in increased abundance of Particulate Matter] which results in decreased expression of AREG mRNA (PMID 31944254)
- [the compound results in increased abundance of Air Pollutants] which results in decreased expression of ARF4 mRNA (PMID 38245732)
- [the compound results in increased abundance of Air Pollutants] which results in increased expression of ARHGAP1 mRNA (PMID 38245732)
- [the compound results in increased abundance of Air Pollutants] which results in increased expression of ARHGAP11A mRNA (PMID 38245732)
- [the compound results in increased abundance of Air Pollutants] which results in increased expression of ARHGAP18 mRNA (PMID 38245732)
- [the compound results in increased abundance of Air Pollutants] which results in increased expression of ARHGEF12 mRNA (PMID 38245732)
- [the compound results in increased abundance of Air Pollutants] which results in increased expression of ARL3 mRNA (PMID 38245732)
- [[Coal results in increased abundance of the compound] which results in increased abundance of Air Pollutants] which results in decreased expression of ARL5A mRNA (PMID 26468118)
- [the compound results in increased abundance of Air Pollutants] which results in decreased expression of ARL5B mRNA (PMID 38245732)
- [the compound results in increased abundance of Air Pollutants] which results in increased expression of ARL6 mRNA (PMID 38245732)
- [the compound results in increased abundance of Air Pollutants] which results in decreased expression of ARL6IP5 mRNA (PMID 38245732)
- [the compound results in increased abundance of Air Pollutants] which results in decreased expression of ARL8B mRNA (PMID 38245732)
- [the compound results in increased abundance of Air Pollutants] which results in increased expression of ARMC3 mRNA (PMID 38245732)
- [the compound results in increased abundance of Air Pollutants] which results in increased expression of ARMC9 mRNA (PMID 38245732)
- [the compound results in increased abundance of Air Pollutants] which results in decreased expression of ARMCX5 mRNA (PMID 38245732)
- [the compound results in increased abundance of Air Pollutants] which results in increased expression of ARNT mRNA (PMID 38245732)
- [the compound results in increased abundance of Air Pollutants] which results in decreased expression of ARPC4 mRNA (PMID 38245732)
- [[Coal results in increased abundance of the compound] which results in increased abundance of Air Pollutants] which results in decreased expression of ARRDC3 mRNA (PMID 26468118)
- [the compound results in increased abundance of Air Pollutants] which results in decreased expression of ARRDC3 mRNA (PMID 38245732)
- [the compound results in increased abundance of Air Pollutants] which results in decreased expression of ASAH1 mRNA (PMID 38245732)
- [the compound results in increased abundance of Air Pollutants] which results in increased expression of ASAP1 mRNA (PMID 38245732)
- [the compound results in increased abundance of Air Pollutants] which results in decreased expression of ASAP2 mRNA (PMID 38245732)
- [[Coal results in increased abundance of the compound] which results in increased abundance of Air Pollutants] which results in increased expression of ASB16 mRNA (PMID 26468118)
- [[Coal results in increased abundance of the compound] which results in increased abundance of Air Pollutants] which results in increased expression of ASCL3 mRNA (PMID 26468118)
- [the compound results in increased abundance of Air Pollutants] which results in decreased expression of ASPH mRNA (PMID 38245732)
- [[Coal results in increased abundance of the compound] which results in increased abundance of Air Pollutants] which results in decreased expression of ATAD1 mRNA (PMID 26468118)
- [the compound results in increased abundance of Air Pollutants] which results in decreased expression of ATAD5 mRNA (PMID 38245732)
- the compound results in increased phosphorylation of and results in increased activity of ATF2 protein (PMID 21742783)
- ATF3 protein affects the reaction [the compound analog results in increased expression of CXCL8 mRNA] (PMID 28185985)
- ATF3 protein affects the reaction [the compound analog results in increased expression of CXCL8 protein] (PMID 28185985)
- ATF3 protein affects the reaction [the compound analog results in increased expression of IL6 mRNA] (PMID 28185985)
- ATF3 protein affects the reaction [the compound analog results in increased expression of IL6 protein] (PMID 28185985)
- [the compound results in increased abundance of Air Pollutants] which results in increased expression of ATF6B mRNA (PMID 38245732)
- [the compound results in increased abundance of Air Pollutants] which results in decreased expression of ATG4C mRNA (PMID 38245732)
- [the compound results in increased abundance of Air Pollutants] which results in increased expression of ATG9B mRNA (PMID 38245732)
- [the compound results in increased abundance of Air Pollutants] which results in decreased expression of ATL3 mRNA (PMID 38245732)
- [the compound results in increased abundance of Air Pollutants] which results in decreased expression of ATOH8 mRNA (PMID 38245732)
- [the compound results in increased abundance of Air Pollutants] which results in increased expression of ATP13A1 mRNA (PMID 38245732)
- [the compound results in increased abundance of Air Pollutants] which results in increased expression of ATP13A2 mRNA (PMID 38245732)
- [[Coal results in increased abundance of the compound] which results in increased abundance of Air Pollutants] which results in decreased expression of ATP1B3 mRNA (PMID 26468118)
- [the compound results in increased abundance of Air Pollutants] which results in decreased expression of ATP5MC3 mRNA (PMID 38245732)
- [[Coal results in increased abundance of the compound] which results in increased abundance of Air Pollutants] which results in decreased expression of ATP5MJ mRNA (PMID 26468118)
- [the compound results in increased abundance of Air Pollutants] which results in decreased expression of ATP5MK mRNA (PMID 38245732)
- [the compound results in increased abundance of Air Pollutants] which results in decreased expression of ATP5PF mRNA (PMID 38245732)
- [the compound results in increased abundance of Air Pollutants] which results in decreased expression of ATP6 mRNA (PMID 38245732)
- [the compound results in increased abundance of Air Pollutants] which results in increased expression of ATP6AP1 mRNA (PMID 38245732)
- [the compound results in increased abundance of Air Pollutants] which results in increased expression of ATP6AP1-DT mRNA (PMID 38245732)
- [the compound results in increased abundance of Air Pollutants] which results in increased expression of ATP6V1B2 mRNA (PMID 38245732)
- [the compound results in increased abundance of Air Pollutants] which results in decreased expression of ATP8 mRNA (PMID 38245732)
- [the compound results in increased abundance of Air Pollutants] which results in increased expression of ATXN2L mRNA (PMID 38245732)
- [the compound results in increased abundance of Air Pollutants] which results in increased expression of AVPI1 mRNA (PMID 38245732)
- [[Coal results in increased abundance of the compound] which results in increased abundance of Air Pollutants] which results in increased expression of AZGP1 mRNA (PMID 26468118)
- [[Coal results in increased abundance of the compound] which results in increased abundance of Air Pollutants] which results in decreased expression of AZI2 mRNA (PMID 26468118)
- [the compound results in increased abundance of Air Pollutants] which results in increased expression of AZU1 mRNA (PMID 38245732)
- [the compound results in increased abundance of Air Pollutants] which results in decreased expression of B2M mRNA (PMID 38245732)
- [the compound results in increased abundance of Air Pollutants] which results in increased expression of B9D1 mRNA (PMID 38245732)
- [the compound results in increased abundance of Air Pollutants] which results in increased expression of B9D2 mRNA (PMID 38245732)
- [the compound results in increased abundance of Air Pollutants] which results in increased expression of BAALC mRNA (PMID 38245732)
- Selegiline inhibits the reaction [the compound analog affects the localization of BACH1 protein] (PMID 28108387)
- [the compound results in increased abundance of Air Pollutants] which results in increased expression of BAG6 mRNA (PMID 38245732)
- [the compound results in increased abundance of Air Pollutants] which results in increased expression of BAIAP2 mRNA (PMID 38245732)
- [the compound results in increased abundance of Air Pollutants] which results in increased expression of BAIAP3 mRNA (PMID 38245732)
- [the compound results in increased abundance of Air Pollutants] which results in decreased expression of BATF mRNA (PMID 38245732)
- pifithrin inhibits the reaction [the compound analog results in increased expression of BAX mRNA] (PMID 23665932)
- pifithrin inhibits the reaction [the compound analog results in increased expression of BAX protein] (PMID 23665932)
- [the compound results in increased abundance of Air Pollutants] which results in decreased expression of BAZ2A mRNA (PMID 38245732)
- [the compound results in increased abundance of Air Pollutants] which results in increased expression of BBOF1 mRNA (PMID 38245732)
- [the compound results in increased abundance of Air Pollutants] which results in increased expression of BBS9 mRNA (PMID 38245732)
- [the compound results in increased abundance of Air Pollutants] which results in increased expression of BCAP31 mRNA (PMID 38245732)
- [[Coal results in increased abundance of the compound] which results in increased abundance of Air Pollutants] which results in decreased expression of BCCIP mRNA (PMID 26468118)
- [the compound results in increased abundance of Air Pollutants] which results in decreased expression of BCL2A1 mRNA (PMID 38245732)
- [the compound results in increased abundance of Air Pollutants] which results in decreased expression of BCL2L2-PABPN1 mRNA (PMID 38245732)
- [the compound results in increased abundance of Air Pollutants] which results in decreased expression of BCL6 mRNA (PMID 38245732)
- [the compound results in increased abundance of Air Pollutants] which results in increased expression of BDH1 mRNA (PMID 38245732)
- [the compound results in increased abundance of Air Pollutants] which results in decreased expression of BHLHE41 mRNA (PMID 38245732)
- [the compound results in increased abundance of Air Pollutants] which results in increased expression of BICC1 mRNA (PMID 38245732)
- [the compound results in increased abundance of Air Pollutants] which results in decreased expression of BID mRNA (PMID 38245732)
- Decitabine inhibits the reaction [the compound results in decreased expression of BIK mRNA] (PMID 21095227)
- [the compound results in increased abundance of Air Pollutants] which results in decreased expression of BIN1 mRNA (PMID 38245732)
- [the compound results in increased abundance of Air Pollutants] which results in decreased expression of BIRC3 mRNA (PMID 38245732)
- [the compound results in increased abundance of Air Pollutants] which results in increased expression of BLM mRNA (PMID 38245732)
- [the compound results in increased abundance of Air Pollutants] which results in increased expression of BLOC1S3 mRNA (PMID 38245732)
- [the compound results in increased abundance of Air Pollutants] which results in decreased expression of BMAL2 mRNA (PMID 38245732)
- 3-deazaneplanocin inhibits the reaction [the compound analog results in increased expression of BMI1 protein] (PMID 25526925)
- EZH2 mutant form inhibits the reaction [the compound analog results in increased expression of BMI1 protein] (PMID 25526925)
- HOTAIR mutant form inhibits the reaction [the compound analog results in increased expression of BMI1 protein] (PMID 25447409)
- [the compound results in increased abundance of Air Pollutants] which results in decreased expression of BMP2 mRNA (PMID 38245732)
- [the compound results in increased abundance of Air Pollutants] which results in decreased expression of BMPR2 mRNA (PMID 38245732)
- [[Coal results in increased abundance of the compound] which results in increased abundance of Air Pollutants] which results in increased expression of BOP1 mRNA (PMID 26468118)
- [the compound results in increased abundance of Air Pollutants] which results in decreased expression of BPGM mRNA (PMID 38245732)
- [the compound results in increased abundance of Air Pollutants] which results in increased expression of BRD3OS mRNA (PMID 38245732)
- [[Coal results in increased abundance of the compound] which results in increased abundance of Air Pollutants] which results in decreased expression of BRIP1 mRNA (PMID 26468118)
- [the compound results in increased abundance of Air Pollutants] which affects the expression of BRMS1 mRNA (PMID 38245732)
- [the compound results in increased abundance of Air Pollutants] which results in increased expression of BSCL2 mRNA (PMID 38245732)
- [the compound results in increased abundance of Air Pollutants] which results in decreased expression of BST2 mRNA (PMID 38245732)
- [the compound results in increased abundance of Air Pollutants] which results in decreased expression of BTN3A1 mRNA (PMID 38245732)
- [[Coal results in increased abundance of the compound] which results in increased abundance of Air Pollutants] which results in decreased expression of BUD13 mRNA (PMID 26468118)
- [the compound results in increased abundance of Air Pollutants] which results in increased expression of C10ORF67 mRNA (PMID 38245732)
- [the compound results in increased abundance of Air Pollutants] which results in increased expression of C11ORF16 mRNA (PMID 38245732)
- [the compound results in increased abundance of Air Pollutants] which results in increased expression of C11ORF52 mRNA (PMID 38245732)
- [the compound results in increased abundance of Air Pollutants] which results in increased expression of C11ORF96 mRNA (PMID 38245732)
- [the compound results in increased abundance of Air Pollutants] which results in increased expression of C11ORF97 mRNA (PMID 38245732)
- [the compound results in increased abundance of Air Pollutants] which results in increased expression of C12ORF75 mRNA (PMID 38245732)
- [the compound results in increased abundance of Air Pollutants] which results in increased expression of C12ORF76 mRNA (PMID 38245732)
- [the compound results in increased abundance of Air Pollutants] which results in increased expression of C15ORF40 mRNA (PMID 38245732)
- [the compound results in increased abundance of Air Pollutants] which results in increased expression of C16ORF54 mRNA (PMID 38245732)
- [[Coal results in increased abundance of the compound] which results in increased abundance of Air Pollutants] which results in decreased expression of C1GALT1 mRNA (PMID 26468118)
- [the compound results in increased abundance of Air Pollutants] which results in decreased expression of C1GALT1 mRNA (PMID 38245732)
- [the compound results in increased abundance of Air Pollutants] which results in increased expression of C1ORF141 mRNA (PMID 38245732)
- [the compound results in increased abundance of Air Pollutants] which results in increased expression of C1QTNF12 mRNA (PMID 38245732)
- [[Coal results in increased abundance of the compound] which results in increased abundance of Air Pollutants] which results in increased expression of C1QTNF6 mRNA (PMID 26468118)
- [the compound results in increased abundance of Air Pollutants] which results in decreased expression of C1R mRNA (PMID 38245732)
- Decitabine inhibits the reaction [the compound results in decreased expression of C1S mRNA] (PMID 21095227)
- [the compound results in increased abundance of Air Pollutants] which results in decreased expression of C1S mRNA (PMID 38245732)
- [the compound results in increased abundance of Air Pollutants] which results in increased expression of C20ORF96 mRNA (PMID 38245732)
- [the compound results in increased abundance of Air Pollutants] which results in increased expression of C21ORF58 mRNA (PMID 38245732)
- [the compound results in increased abundance of Air Pollutants] which results in increased expression of C22ORF15 mRNA (PMID 38245732)

Compound: Smoke (MeSH D012906)
